Text mining of the figure suggests these Homo sapiens genes: HMGB1, TLR4, NLRP3

Caption: Mechanistic illustration of KGF-2’s role in inhibiting inflammation and alleviating DED by regulating the HMGB1/TLR4 pathway. The dotted arrow indicates indirect suppression of NLRP3 inflammasome assembly via inhibition of TLR4
Paper: KGF-2 Alleviates Dry Eye Disease by Regulating the HMGB1/TLR4 Pathway. Yuzhou Wang, et al. Invest Ophthalmol Vis Sci. 2025 Apr;66(4). PMC12007672, F8
Pathway figure: Mechanistic illustration of KGF-2’s role in inhibiting inflammation and alleviating DED by regulating the HMGB1/TLR4 pathway
